Tank (MGI:MGI:107676)
GO-CAM causal activity model. Organism: Mus musculus.

Annotated activities:
- Tank has molecular function inhibitor activity; directly negatively regulates (-) signaling adaptor activity; part of negative regulation of tumor necrosis factor-mediated signaling pathway [PMID 8710854]
- Traf2 has signaling adaptor activity; input Birc2; input Tnfrsf1b; part of positive regulation of canonical NF-kappaB signal transduction (part of tumor necrosis factor-mediated signaling pathway) [PMID 8710854]